SynGO synapse annotation of Fgf22
Organism: Mus musculus
Type: Gene Ontology causal activity model
Rationale: Figure 3, 5, 6: FGF22 coimmunoprecipitated with SDC2 in neuro2A cells and overexpressed FGF22 was localized to dendritic spines in hippocampal neurons (localization seems most concentrated at the spine tip). Postsynaptic localization was strongly reduced upon SDC2 shRNA knockdown. Figure 4: FGF22 interacts with SDC2 via heparan sulfate conjugates and contributes to SDC2-induced presynaptic differentiation. Figure 7: FGF22 triggers the filepodia-to-spine transition induced by SDC2 in cultured rat hippocampal neurons. Because the synaptic maturation pathway that involves postsynaptic SDC affects presynaptic maturation as well (Fig. 5), authors infer some retrograde trans-synaptic signaling must be involved and this role is probably fulfilled by FDF22 (Fig. 8). Figure 8: authors propose a model where FGF22 is attached to SDC2 (which is at the PSD membrane) and released from there to act on presynaptic receptors. "Thus, by combining the retrograde signal of FGF22 and anterograde neurotransmission, the positive transsynaptic feedback loop established by the SDC2-associated complex coordinates the differentiation of both pre- and post-synaptic termini (Fig. 8), explaining why postsynaptic expression of SDC2 triggers both post- and pre-synaptic differentiation.". Experimental description: M&M: "Hippocampal neurons from embryonic day 18-19 SD rat embryos were cultured and transfected as previously described" "SDC2, SDC2ΔC2, SDC2 RNAi knockdown, FGF22-mCherry, FGF22-GFP and FGF22 RNAi knockdown constructs have been previously described (Umemori et al.24; Lin et al.18; Terauchi et al.25; Terauchi et al.26)" Reference PMID:20505669 confirms these are mouse sequences; "Expression plasmids for FGF22-EGFP and FGF7-DsRed were generated by subcloning the full-length mouse fgf22 or fgf7 cDNA (minus the stop codon) into the NheI-XhoI or EcoRI-ApaI sites of pEGFP-N1 or pDsRed2-N1 (Clontech) in frame."

Annotated activities:
1. activity of Fgf22 [PMID 27627962]
   part of: regulation of synapse maturation (occurs in glutamatergic synapse (part of hippocampal formation)) [PMID 27627962]

Gene products: Fgf22